DMK-6 (cpd25804) in ModelSEED biochemistry

formula C40H54O2, charge 0, mass 566.0; SMILES CC(C)=CCC/C(C)=C/CC/C(C)=C/CC/C(C)=C/CC/C(C)=C/CC/C(C)=C/CC1=CC(=O)c2ccccc2C1=O; InChIKey PZQIKROWSQGHQV-ROTSUDQPSA-N

Synonyms: 2-demethylmenaquinone-6; demethylmenaquinone-6

MetaCyc CPD-9732

Formed in:
- Acceptor + DMKH2-6 <=> DMK-6 + Donor-H2 (rxn21449)
Consumed in:
- NADPH + H+ + DMK-6 <=> NADP + DMKH2-6 (rxn36796, EC 1.6.5.2)
- NADH + H+ + DMK-6 <=> NAD + DMKH2-6 (rxn36797, EC 1.6.5.2)